Slc4a1 (MGI:MGI:109393)
GO-CAM causal activity model. Organism: Mus musculus.

Annotated activities:
- Slc4a1 has ankyrin binding; input Ank1 [physical interaction: PMID 17715300]
- Slc4a1 has bicarbonate transmembrane transporter activity [direct assay: PMID 23878365]
- Slc4a1 has chloride:bicarbonate antiporter activity [mutant phenotype: PMID 17409310]
- Slc4a1 has chloride:bicarbonate antiporter activity; occurs in kidney outer medulla collecting duct intercalated cell [mutant phenotype: PMID 17409310]
- Slc4a1 has hemoglobin binding [direct assay: PMID 22452706]
- Slc4a1 acts causally upstream of or within protein localization to plasma membrane (part of response to increased oxygen levels; occurs in erythrocyte) [mutant phenotype: PMID 18698006]
- Slc4a1 acts causally upstream of or within negative regulation of urine volume [mutant phenotype: PMID 17409310]
- Slc4a1 acts causally upstream of or within negative regulation of oxidoreductase activity (input Gapdh) [mutant phenotype: PMID 18698006]
- Slc4a1 acts causally upstream of or within blood coagulation [mutant phenotype: PMID 9716609]
- Slc4a1 acts causally upstream of or within plasma membrane phospholipid scrambling [mutant phenotype: PMID 9716609]
- Slc4a1 acts causally upstream of or within bicarbonate transport [direct assay: PMID 23878365]
- Slc4a1 acts causally upstream of or within pH elevation [mutant phenotype: PMID 17409310]
- Slc4a1 acts causally upstream of or within erythrocyte development [mutant phenotype: PMID 17715300]
- Slc4a1 acts causally upstream of or within negative regulation of glycolytic process [mutant phenotype: PMID 18698006]
- Slc4a1 has protein binding [physical interaction: PMID 9422766]
- Slc4a1 has protein binding; input Pfdn6 [physical interaction: PMID 11591653]
Other statements:
- Slc4a1 (located in cortical cytoskeleton (part of erythrocyte)) [direct assay: PMID 18723693]
- Slc4a1 (located in cytoplasmic side of plasma membrane) [direct assay: PMID 17715300]
- Slc4a1 (located in plasma membrane (part of erythrocyte)) [direct assay: PMID 34354145]
- Slc4a1 (located in plasma membrane) [direct assay: PMID 23878365]